Relations of Homo sapiens TBC1D29P in Comparative Toxicogenomics Database, through Pathway Commons

TBC1D29P is affected by Resveratrol [PMID 23557933]; S-(1,2-dichlorovinyl)-L-cysteine [PMID 35811015]; aflatoxin B1 [PMID 30157460]; aristolochic acid A [PMID 33212167]; cadmium atom [PMID 24376830]; lipopolysaccharide [PMID 35811015]; valproic acid [PMID 29154799].